EC 2.4.1.133: xylosylprotein 4-beta-galactosyltransferase (BRENDA) (part 2 of 3)
Reaction: UDP-alpha-D-galactose + O-beta-D-xylosyl-[protein] = UDP + 4-beta-D-galactosyl-O-beta-D-xylosyl-[protein]

Wei, Y.; Liu, D.; Zhou, F.; Ge, Y.; Xu, J.; Yun, X.; Gu, J.; Jiang, J. Identification of beta-1,4-galactosyltransferase I as a target gene of HBx-induced cell cycle progression of hepatoma cell (2008), J. Hepatol., 49, 1029-1037.
Organisms: Homo sapiens
Protein: B4GALT1 (P15291)
Natural substrates and products: beta-1,4-galactosyltransferase is responsible for the biosynthesis of Gal-beta - 4GlcNAc units in N-glycans and core 2 O-glycans of glycoproteins, including IgG, gp120 and serum alpha-fetoprotein
Function: physiological function (GalT I acts as a positive growth regulator in hepatoma cells depending on its galactosylation activity)
Expression: decreasing of the expression of GalT I in hepatoma cells reduce the ability of tumor formation in vivo and inhibits hepatitis B virus-encoded protein HBx-induced cell cycle progression; up-regulated (GalT I is highly expressed in hepatocellular carcinoma and transcriptionally up-regulated by hepatitis B virus-encoded HBx, and functions as a positive growth regulator in hepatoma cells)
Source tissue: Hep-G2 cell; hepatoma cell; Huh-7 cell; liver
Variants: Y306G/W307G (double-mutant deprives the galactosyltransferase activity of GalT I, the point mutation abolishes the ability of GalT I to promote cell cycle progression of hepatoma cells)
Names used: beta-1,4-galactosyltransferase I; GalT I

Yan, M.; Cheng, C.; Shao, X.; Qian, J.; Shen, A.; Xia, C.; Xia, C. Expression change of beta-1,4 galactosyltransferase I, V mRNAs and Galbeta1,4GlcNAc group in rat sciatic nerve after crush (2008), J. Mol. Histol., 39, 317-328.
Organisms: Rattus norvegicus
Function: physiological function (beta1,4-GalT I might play important roles in the regeneration of the injuried sciatic nerve); physiological function (beta1,4-GalT V might plays important roles in the regeneration of the injuried sciatic nerve)
Expression: up-regulated (beta-1,4-GalT I mRNA reaches peaks at 2 weeks after sciatic nerve crush, in situ hybridization shows that at day 1 after sciatic nerve crush, the expression levels of beta-1,4-GalT I mRNA is strong at the crush site, and decreases gradually from crush site to the distal segments, the expression of beta-1,4-GalTI mRNA is related to the injury site and injury time in peripheral nervous system); up-regulated (beta-1,4-GalT V mRNA reaches peaks at 2 weeks after sciatic nerve crush, in situ hybridization shows that at day 1 after sciatic nerve crush, the expression levels of beta-1,4-GalT V mRNA is strong at the crush site, and decreases gradually from crush site to the distal segments)
Localisation: Golgi apparatus
Source tissue: Schwann cell; sciatic nerve
Names used: beta-1,4 galactosyltransferase I; beta-1,4 galactosyltransferase V; beta-1,4-GalT I; beta-1,4-GalT V

Chen, J.; Wang, H.; Yang, H.; Huang, X.; Zhu, J.; Hu, L.; Qian, J.; Yang, J.; Zhou, D.; Ni, X.; Shen, A.; Cheng, C. beta-1,4-Galactosyltransferase-I participates in lipopolysaccharide induced reactive microgliosis (2009), Neurotoxicology, 30, 1107-1113.
Organisms: Rattus norvegicus
Natural substrates and products: enzyme catalyzes the transfer of galactose from the sugar nucleotide donor uridine diphosphate galactose to glycoside residues with a terminal N-acetylglucosamine moiety
Function: malfunction (an antibody against beta-1,4-GalT-I attenuates both lipopolysaccharide-induced microglial activation and phagocytosis); physiological function (beta-1,4-GalT-I may play an important role in regulating immune cell migration into the inflammatory site and mediating microgliosis)
Expression: up-regulated (beta-1,4-GalT-I is strongly induced in the ventral midbrain by intranigral injection of lipopolysaccharide, significant increase in beta-1,4-GalT-I mRNA at 8 h after focal injection of lipopolysaccharide, and lastes to 18 h, then decreases gradually)
Source tissue: microglia; primary cell line (mixed neuron-glial cultures prepared from the brains of embryonic days 16-17 rats); ventral midbrain
Names used: beta-1,4-galactosyltransferase-I; beta-1,4-GalT-I

Rahuel-Clermont, S.; Daligault, F.; Piet, M.H.; Gulberti, S.; Netter, P.; Branlant, G.; Magdalou, J.; Lattard, V. Biochemical and thermodynamic characterization of mutated beta1,4-galactosyltransferase 7 involved in the progeroid form of the Ehlers-Danlos syndrome (2010), Biochem. J., 432, 303-311.
Organisms: Homo sapiens
Substrates and products: 4-nitrophenyl beta-D-xylopyranoside + UDP-alpha-D-galactose -> UDP + 4-nitrophenyl 4-O-beta-D-galactopyranosyl-beta-D-xylopyranoside; UDP-alpha-D-galactose + 4-methylumbelliferyl beta-D-xylopyranoside -> UDP + 4-methylumbelliferyl 4-O-beta-D-galactopyranosyl-beta-D-xylopyranoside; UDP-galactose + 4-methylumbelliferyl O-beta-D-xylopyranoside -> UDP + 4-methylumbelliferyl 4-O-beta-D-galacto-pyranosyl-beta-D-xylopyranoside; UDP-galactose + 4-nitrophenyl O-beta-D-xylopyranoside -> UDP + 4-nitrophenyl 4-O-beta-D-galacto-pyranosyl-beta-D-xylopyranoside
KM: 0.23 mM for UDP-galactose (DELTA1-81, wild-type, pH and temperature not specified in the publication); 0.23 mM for UDP-galactose (wild type enzyme, in 100 mM cacodylate buffer (pH 7.0) containing 10 mM MnCl2, temperature not specified in the publication); 0.27 mM for 4-methylumbelliferyl-beta-D-xylopyranoside (DELTA1-81, wild-type, pH and temperature not specified in the publication); 0.27 mM for 4-methylumbelliferyl O-beta-D-xylopyranoside (wild type enzyme, in 100 mM cacodylate buffer (pH 7.0) containing 10 mM MnCl2, temperature not specified in the publication); 0.29 mM for UDP-galactose (wild-type, pH and temperature not specified in the publication); 0.31 mM for UDP-galactose (mutant L206A, pH and temperature not specified in the publication); 0.49 mM for UDP-galactose (mutant R270C, pH and temperature not specified in the publication); 0.63 mM for UDP-galactose (DELTA1-81, mutant R270C, pH and temperature not specified in the publication); 0.63 mM for UDP-galactose (mutant enzyme R270C, in 100 mM cacodylate buffer (pH 7.0) containing 10 mM MnCl2, temperature not specified in the publication); 0.65 mM for UDP-galactose (DELTA1-81, mutant L206P, pH and temperature not specified in the publication); 0.65 mM for UDP-galactose (mutant enzyme L206P, in 100 mM cacodylate buffer (pH 7.0) containing 10 mM MnCl2, temperature not specified in the publication); 0.85 mM for 4-nitrophenyl-beta-D-xylopyranoside (wild-type, pH and temperature not specified in the publication); 1.27 mM for 4-nitrophenyl-beta-D-xylopyranoside (DELTA1-81, wild-type, pH and temperature not specified in the publication); 1.27 mM for 4-nitrophenyl O-beta-D-xylopyranoside (wild type enzyme, in 100 mM cacodylate buffer (pH 7.0) containing 10 mM MnCl2, temperature not specified in the publication); 2.07 mM for UDP-galactose (DELTA1-81, mutant A186D, pH and temperature not specified in the publication); 2.07 mM for UDP-galactose (mutant enzyme A186D, in 100 mM cacodylate buffer (pH 7.0) containing 10 mM MnCl2, temperature not specified in the publication); 2.26 mM for 4-methylumbelliferyl-beta-D-xylopyranoside (DELTA1-81, mutant A186D, pH and temperature not specified in the publication); 2.26 mM for 4-methylumbelliferyl O-beta-D-xylopyranoside (mutant enzyme A186D, in 100 mM cacodylate buffer (pH 7.0) containing 10 mM MnCl2, temperature not specified in the publication); 2.29 mM for 4-nitrophenyl-beta-D-xylopyranoside (mutant L206A, pH and temperature not specified in the publication); 2.41 mM for UDP-galactose (mutant A186D, pH and temperature not specified in the publication); 2.99 mM for 4-methylumbelliferyl-beta-D-xylopyranoside (DELTA1-81, mutant L206P, pH and temperature not specified in the publication); 2.99 mM for 4-methylumbelliferyl O-beta-D-xylopyranoside (mutant enzyme L206P, in 100 mM cacodylate buffer (pH 7.0) containing 10 mM MnCl2, temperature not specified in the publication); 3.26 mM for 4-methylumbelliferyl-beta-D-xylopyranoside (DELTA1-81, mutant R270C, pH and temperature not specified in the publication); 3.26 mM for 4-methylumbelliferyl O-beta-D-xylopyranoside (mutant enzyme R270C, in 100 mM cacodylate buffer (pH 7.0) containing 10 mM MnCl2, temperature not specified in the publication); 3.76 mM for 4-nitrophenyl-beta-D-xylopyranoside (mutant A186D, pH and temperature not specified in the publication); 4.25 mM for 4-nitrophenyl-beta-D-xylopyranoside (DELTA1-81, mutant A186D, pH and temperature not specified in the publication); 4.25 mM for 4-nitrophenyl O-beta-D-xylopyranoside (mutant enzyme A186D, in 100 mM cacodylate buffer (pH 7.0) containing 10 mM MnCl2, temperature not specified in the publication); 5.01 mM for 4-nitrophenyl-beta-D-xylopyranoside (mutant R270C, pH and temperature not specified in the publication); 5.54 mM for 4-nitrophenyl-beta-D-xylopyranoside (DELTA1-81, mutant L206P, pH and temperature not specified in the publication); 5.54 mM for 4-nitrophenyl O-beta-D-xylopyranoside (mutant enzyme L206P, in 100 mM cacodylate buffer (pH 7.0) containing 10 mM MnCl2, temperature not specified in the publication)
KM: 7.93 mM for 4-nitrophenyl-beta-D-xylopyranoside (DELTA1-81, mutant R270C, pH and temperature not specified in the publication); 7.93 mM for 4-nitrophenyl O-beta-D-xylopyranoside (mutant enzyme R270C, in 100 mM cacodylate buffer (pH 7.0) containing 10 mM MnCl2, temperature not specified in the publication)
kcat: 0.028 s-1 for UDP-galactose (wild-type, pH and temperature not specified in the publication); 1 s-1 for UDP-galactose (DELTA1-81, mutant A186D, pH and temperature not specified in the publication); 1 s-1 for UDP-galactose (mutant enzyme A186D, in 100 mM cacodylate buffer (pH 7.0) containing 10 mM MnCl2, temperature not specified in the publication); 1.05 s-1 for UDP-galactose (DELTA1-81, mutant R270C, pH and temperature not specified in the publication); 1.05 s-1 for UDP-galactose (mutant enzyme R270C, in 100 mM cacodylate buffer (pH 7.0) containing 10 mM MnCl2, temperature not specified in the publication); 1.06 s-1 for UDP-galactose (DELTA1-81, mutant L206P, pH and temperature not specified in the publication); 1.06 s-1 for UDP-galactose (mutant enzyme L206P, in 100 mM cacodylate buffer (pH 7.0) containing 10 mM MnCl2, temperature not specified in the publication); 1.11 s-1 for UDP-galactose (DELTA1-81, wild-type, pH and temperature not specified in the publication); 1.11 s-1 for UDP-galactose (wild type enzyme, in 100 mM cacodylate buffer (pH 7.0) containing 10 mM MnCl2, temperature not specified in the publication)
kcat/KM: 0.13 mM-1 s-1 for 4-nitrophenyl O-beta-D-xylopyranoside (mutant enzyme R270C, in 100 mM cacodylate buffer (pH 7.0) containing 10 mM MnCl2, temperature not specified in the publication); 0.22 mM-1 s-1 for 4-nitrophenyl O-beta-D-xylopyranoside (mutant enzyme L206P, in 100 mM cacodylate buffer (pH 7.0) containing 10 mM MnCl2, temperature not specified in the publication); 0.3 mM-1 s-1 for 4-nitrophenyl O-beta-D-xylopyranoside (mutant enzyme A186D, in 100 mM cacodylate buffer (pH 7.0) containing 10 mM MnCl2, temperature not specified in the publication); 0.35 mM-1 s-1 for 4-methylumbelliferyl O-beta-D-xylopyranoside (mutant enzyme L206P, in 100 mM cacodylate buffer (pH 7.0) containing 10 mM MnCl2, temperature not specified in the publication); 0.43 mM-1 s-1 for 4-methylumbelliferyl O-beta-D-xylopyranoside (mutant enzyme A186D, in 100 mM cacodylate buffer (pH 7.0) containing 10 mM MnCl2, temperature not specified in the publication); 0.48 mM-1 s-1 for UDP-galactose (mutant enzyme A186D, in 100 mM cacodylate buffer (pH 7.0) containing 10 mM MnCl2, temperature not specified in the publication); 1.32 mM-1 s-1 for 4-nitrophenyl O-beta-D-xylopyranoside (wild type enzyme, in 100 mM cacodylate buffer (pH 7.0) containing 10 mM MnCl2, temperature not specified in the publication); 1.63 mM-1 s-1 for UDP-galactose (mutant enzyme L206P, in 100 mM cacodylate buffer (pH 7.0) containing 10 mM MnCl2, temperature not specified in the publication); 1.67 mM-1 s-1 for UDP-galactose (mutant enzyme R270C, in 100 mM cacodylate buffer (pH 7.0) containing 10 mM MnCl2, temperature not specified in the publication); 3.12 mM-1 s-1 for 4-methylumbelliferyl O-beta-D-xylopyranoside (mutant enzyme R270C, in 100 mM cacodylate buffer (pH 7.0) containing 10 mM MnCl2, temperature not specified in the publication); 4.12 mM-1 s-1 for 4-methylumbelliferyl O-beta-D-xylopyranoside (wild type enzyme, in 100 mM cacodylate buffer (pH 7.0) containing 10 mM MnCl2, temperature not specified in the publication); 4.82 mM-1 s-1 for UDP-galactose (wild type enzyme, in 100 mM cacodylate buffer (pH 7.0) containing 10 mM MnCl2, temperature not specified in the publication)
Localisation: membrane
Variants: A186D (mutant shows decreased enzymatic activity compared to wild-type, Km towards donor and acceptor substrate increased compared to wild-type); A186D (the mutation is associated with the progeroid form of the Ehlers-Danlos syndrome and with the reduction of enzyme activity. The mutation weakly impairs the binding of the donor substrate. Glycosaminoglycan biosynthesis is slightly affected by the mutation); DELTA1-81 (deletion construct is enzymatically active with Km values similar to wild-type towards donor and acceptor substrate, kcat higher compared to full-length wild-type); DELTA1-81/A186D (kcat values similar to wild-type DELTA1-81 construct, Km values towards donor and acceptor substrates increased compared to wild-type); DELTA1-81/L206P (in contrast to full-length mutant L206P this deletion mutant is enzymatically active, kcat values similar to wild-type DELTA1-81 construct, Km values towards donor and acceptor substrates increased compared to wild-type); DELTA1-81/R270C (kcat values similar to wild-type DELTA1-81 construct, Km values towards donor and acceptor substrates increased compared to wild-type); L206A (mutant shows similar enzymatic activity compared to wild-type, Km towards donor substrate similar to wild-type, increased towards acceptor substrate); L206P (mutant is inactive); L206P (the mutation is associated with the progeroid form of the Ehlers-Danlos syndrome and with the reduction of enzyme activity. Glycosaminoglycan biosynthesis is fully inhibited by the mutation); R270C (mutant shows similar enzymatic activity compared to wild-type, Km towards donor substrate weakly increased compared to wild-type and strongly increased towards acceptor substrate); R270C (the mutation is associated with the progeroid form of the Ehlers-Danlos syndrome and with the reduction of enzyme activity. The mutation strongly impairs the binding of the acceptor substrate. Glycosaminoglycan biosynthesis is decreased by the mutation)
Subunits: x * 37000, SDS-PAGE
Molecular weight: 37000 Da (SDS-PAGE)
Cloning: expressed in in CHO618 cells as membrane protein and in Escherichia coli as soluble protein fused to maltose-binding protein; mutated beta1,4-GalT7s are expressed as soluble maltose-binding protein fusions in which the N-terminal cytoplasmic domain, the transmembrane segment and the stem region, which precede the catalytic domain and correspond to amino acids 1-81, are deleted
Names used: B4GALT7; beta1,4-galactosyltransferase 7; beta1,4-GalT7

Ramakrishnan, B.; Qasba, P.K. Crystal structure of the catalytic domain of Drosophila beta1,4-Galactosyltransferase-7 (2010), J. Biol. Chem., 285, 15619-15626.
Organisms: Drosophila melanogaster
Protein: beta4GalT7 (Q8T3P3)
Substrates and products: UDP-galactose + O-beta-D-xylosylprotein -> UDP + 4-beta-D-galactosyl-O-beta-D-xylosylprotein
Metals and ions: Mg2+ (the Drosophila enzyme exhibits only very low catalytic activity with magnesium); Mn2+ (required)
Crystal structure: enzyme in the presence of manganese and UDP, hanging drop vapor diffusion method, using 100 mM Tris-HCl (pH 8.0), 1 M NaCl, 15% (v/v) MPD, and 5% (w/v) polyethylene glycol 6000
Cloning: expressed in Escherichia coli Rosetta(DE3)pLysS cells
Renaturation: 100 mg of sulfonated protein are folded for 48 h in folding solution containing oxido-shuffling agents and 500 mM arginine-HCl
Names used: beta1,4-galactosyltransferase-7; beta4Gal-T7

Talhaoui, I.; Bui, C.; Oriol, R.; Mulliert, G.; Gulberti, S.; Netter, P.; Coughtrie, M.W.; Ouzzine, M.; Fournel-Gigleux, S. Identification of key functional residues in the active site of human {beta}1,4-galactosyltransferase 7: a major enzyme in the glycosaminoglycan synthesis pathway (2010), J. Biol. Chem., 285, 37342-37358.
Organisms: Homo sapiens
Protein: B4GALT7 (Q9UBV7)
Substrates and products: UDP-galactose + 4-methylumbelliferyl O-beta-D-xylopyranoside -> UDP + 4-methylumbelliferyl 4-O-beta-D-galactopyranosyl-beta-D-xylopyranoside; UDP-galactose + 4-methylumbelliferyl-beta-D-xylopyranoside -> ?; UDP-galactose + 4-nitrophenyl O-beta-D-xylopyranoside -> UDP + 4-nitrophenyl 4-O-beta-D-galactopyranosyl-beta-D-xylopyranoside
KM: 0.02 mM for UDP-galactose (pH 7.0, 37°C, mutant W224H, protein expressed in Escherichia coli); 0.07 mM for UDP-galactose (pH 7.0, 37°C, mutant W224H, protein expressed in HeLa cells); 0.07 mM for UDP-galactose (mutant enzyme W224H, in 100 mM sodium cacodylate buffer (pH 7.0) containing 10 mM MnCl2, at 37°C); 0.1 mM for UDP-galactose (pH 7.0, 37°C, mutant E227D, protein expressed in Escherichia coli); 0.16 mM for 4-methylumbelliferyl-beta-D-xylopyranoside (pH 7.0, 37°C, mutant W222F, protein expressed in HeLa cells); 0.21 mM for UDP-galactose (pH 7.0, 37°C, mutant W222A, protein expressed in HeLa cells); 0.21 mM for UDP-galactose (mutant enzyme W222A, in 100 mM sodium cacodylate buffer (pH 7.0) containing 10 mM MnCl2, at 37°C); 0.28 mM for UDP-galactose (pH 7.0, 37°C, wild-type, protein expressed in Escherichia coli); 0.31 mM for UDP-galactose (pH 7.0, 37°C, wild-type, protein expressed in HeLa cells); 0.31 mM for UDP-galactose (wild type enzyme, in 100 mM sodium cacodylate buffer (pH 7.0) containing 10 mM MnCl2, at 37°C); 0.32 mM for 4-methylumbelliferyl-beta-D-xylopyranoside (pH 7.0, 37°C, wild-type, protein expressed in HeLa cells); 0.32 mM for 4-methylumbelliferyl O-beta-D-xylopyranoside (wild type enzyme, in 100 mM sodium cacodylate buffer (pH 7.0) containing 10 mM MnCl2, at 37°C); 0.33 mM for UDP-galactose (pH 7.0, 37°C, mutant F221Y, protein expressed in HeLa cells); 0.33 mM for 4-methylumbelliferyl-beta-D-xylopyranoside (pH 7.0, 37°C, wild-type, protein expressed in Escherichia coli); 0.33 mM for UDP-galactose (mutant enzyme F221Y, in 100 mM sodium cacodylate buffer (pH 7.0) containing 10 mM MnCl2, at 37°C); 0.36 mM for UDP-galactose (pH 7.0, 37°C, mutant F221A, protein expressed in HeLa cells); 0.36 mM for UDP-galactose (mutant enzyme F221A, in 100 mM sodium cacodylate buffer (pH 7.0) containing 10 mM MnCl2, at 37°C); 0.38 mM for 4-methylumbelliferyl-beta-D-xylopyranoside (pH 7.0, 37°C, mutant F221Y, protein expressed in HeLa cells); 0.38 mM for 4-methylumbelliferyl O-beta-D-xylopyranoside (mutant enzyme F221Y, in 100 mM sodium cacodylate buffer (pH 7.0) containing 10 mM MnCl2, at 37°C); 0.43 mM for UDP-galactose (pH 7.0, 37°C, mutant D230A, protein expressed in HeLa cells); 0.43 mM for UDP-galactose (mutant enzyme D230A, in 100 mM sodium cacodylate buffer (pH 7.0) containing 10 mM MnCl2, at 37°C); 0.45 mM for UDP-galactose (pH 7.0, 37°C, mutant G223A, protein expressed in HeLa cells); 0.45 mM for UDP-galactose (pH 7.0, 37°C, mutant W222F, protein expressed in HeLa cells); 0.45 mM for UDP-galactose (mutant enzyme G223A, in 100 mM sodium cacodylate buffer (pH 7.0) containing 10 mM MnCl2, at 37°C); 0.45 mM for UDP-galactose (mutant enzyme W222F, in 100 mM sodium cacodylate buffer (pH 7.0) containing 10 mM MnCl2, at 37°C); 0.47 mM for UDP-galactose (pH 7.0, 37°C, mutant D228E, protein expressed in HeLa cells); 0.47 mM for UDP-galactose (pH 7.0, 37°C, mutant E227D, protein expressed in HeLa cells); 0.47 mM for UDP-galactose (mutant enzyme D228E, in 100 mM sodium cacodylate buffer (pH 7.0) containing 10 mM MnCl2, at 37°C); 0.47 mM for UDP-galactose (mutant enzyme E227D, in 100 mM sodium cacodylate buffer (pH 7.0) containing 10 mM MnCl2, at 37°C); 0.48 mM for UDP-galactose (pH 7.0, 37°C, mutant V164A, protein expressed in HeLa cells); 0.48 mM for UDP-galactose (mutant enzyme V164A, in 100 mM sodium cacodylate buffer (pH 7.0) containing 10 mM MnCl2, at 37°C); 0.52 mM for 4-methylumbelliferyl-beta-D-xylopyranoside (pH 7.0, 37°C, mutant E227D, protein expressed in HeLa cells); 0.53 mM for 4-methylumbelliferyl-beta-D-xylopyranoside (pH 7.0, 37°C, mutant V164A, protein expressed in HeLa cells); 0.53 mM for 4-methylumbelliferyl O-beta-D-xylopyranoside (mutant enzyme V164A, in 100 mM sodium cacodylate buffer (pH 7.0) containing 10 mM MnCl2, at 37°C); 0.57 mM for 4-methylumbelliferyl-beta-D-xylopyranoside (pH 7.0, 37°C, mutant D230A, protein expressed in HeLa cells); 0.73 mM for 4-methylumbelliferyl-beta-D-xylopyranoside (pH 7.0, 37°C, mutant G223A, protein expressed in HeLa cells)
KM: 0.74 mM for 4-methylumbelliferyl-beta-D-xylopyranoside (pH 7.0, 37°C, mutant E227D, protein expressed in Escherichia coli); 1.17 mM for UDP-galactose (pH 7.0, 37°C, mutant D165E, protein expressed in HeLa cells); 1.17 mM for UDP-galactose (mutant enzyme D165E, in 100 mM sodium cacodylate buffer (pH 7.0) containing 10 mM MnCl2, at 37°C); 1.76 mM for 4-methylumbelliferyl-beta-D-xylopyranoside (pH 7.0, 37°C, mutant D165E, protein expressed in HeLa cells); 1.76 mM for 4-methylumbelliferyl O-beta-D-xylopyranoside (mutant enzyme D165E, in 100 mM sodium cacodylate buffer (pH 7.0) containing 10 mM MnCl2, at 37°C); 2.57 mM for 4-methylumbelliferyl-beta-D-xylopyranoside (pH 7.0, 37°C, mutant D228E, protein expressed in HeLa cells); 4 mM for 4-methylumbelliferyl-beta-D-xylopyranoside (pH 7.0, 37°C, mutant W224H, value above 4, protein expressed in HeLa cells); 4.22 mM for 4-methylumbelliferyl-beta-D-xylopyranoside (pH 7.0, 37°C, mutant F221A, protein expressed in HeLa cells); 4.22 mM for 4-methylumbelliferyl O-beta-D-xylopyranoside (mutant enzyme F221A, in 100 mM sodium cacodylate buffer (pH 7.0) containing 10 mM MnCl2, at 37°C)
kcat: 0.1 s-1 for UDP-galactose (pH 7.0, 37°C, mutant W224H, protein expressed in Escherichia coli); 0.13 s-1 for 4-methylumbelliferyl-beta-D-xylopyranoside (pH 7.0, 37°C, mutant E227D, protein expressed in Escherichia coli); 0.46 s-1 for UDP-galactose (pH 7.0, 37°C, mutant E227D, protein expressed in Escherichia coli); 1.52 s-1 for UDP-galactose (pH 7.0, 37°C, wild-type, protein expressed in Escherichia coli); 1.79 s-1 for 4-methylumbelliferyl-beta-D-xylopyranoside (pH 7.0, 37°C, wild-type, protein expressed in Escherichia coli)
kcat/KM: 0.17 mM-1 s-1 for 4-methylumbelliferyl-beta-D-xylopyranoside (pH 7.0, 37°C, mutant E227D, protein expressed in Escherichia coli); 4.6 mM-1 s-1 for UDP-galactose (pH 7.0, 37°C, mutant E227D, protein expressed in Escherichia coli); 5 mM-1 s-1 for UDP-galactose (pH 7.0, 37°C, mutant W224H, protein expressed in Escherichia coli); 5.42 mM-1 s-1 for 4-methylumbelliferyl-beta-D-xylopyranoside (pH 7.0, 37°C, wild-type, protein expressed in Escherichia coli); 5.43 mM-1 s-1 for UDP-galactose (pH 7.0, 37°C, wild-type, protein expressed in Escherichia coli)
Variants: D163A (inactive); D165A (inactive); D165E (the apparent Km values of the D165E mutant toward UDP-galactose and 4-methylumbelliferyl-O-beta-D-xylopyranoside are about 3.8 and 5.5fold, respectively, higher than the wild type enzyme); D228A (inactive); D228E (the mutant expressed in HeLa cells retains about 40% activity of the wild type enzyme); D230A (the mutant shows increased Km values towards UDP-galactose and 4-methylumbelliferyl-O-beta-D-xylopyranoside compared to the wild type enzyme); E227D (the mutant displays similar apparent Km values toward both donor and acceptor substrates compared with the wild type enzyme); F221A (the mutant shows increased Km values towards UDP-galactose and 4-methylumbelliferyl-O-beta-D-xylopyranoside compared to the wild type enzyme); F221Y (the mutant shows increased Km values towards UDP-galactose and 4-methylumbelliferyl-O-beta-D-xylopyranoside compared to the wild type enzyme); G223a (the mutant is about 40% less active than the wild type enzyme); G225A (the mutant does not display any in vitro activity); V164A (the mutant shows increased Km values towards UDP-galactose and 4-methylumbelliferyl-O-beta-D-xylopyranoside compared to the wild type enzyme); W222A (the mutant shows decreased Km value towards UDP-galactose compared to the wild type enzyme); W222F (the mutation has no significant effect on the Km value toward donor or acceptor substrate); W224H (the mutant is able to sustain decorin glycosaminoglycan chain substitution but not glycosaminoglycan synthesis from exogenously added xyloside)
pH optimum: 7 (assay at)
Temperature optimum: 37 °C (assay at)
Cloning: expressed as a GST-fusion protein in Escherichia coli and as Myc-tagged fusion proteins in HeLa cells; expressed in Escherichia coli BL21(DE3) cells, HeLa cells and CHO pgsB-618 cells
Purification: glutathione-Sepharose column chromatography
Names used: beta1,4-galactosyltransferase 7; beta4GalT7; xylosylprotein beta1,4-galactosyltransferase

Pasek, M.; Boeggeman, E.; Ramakrishnan, B.; Qasba, P.K. Galectin-1 as a fusion partner for the production of soluble and folded human beta-1,4-galactosyltransferase-T7 in E. coli (2010), Biochem. Biophys. Res. Commun., 394, 679-684.
Organisms: Homo sapiens
Substrates and products: UDP-galactose + O-beta-D-xylosylprotein -> UDP + 4-beta-D-galactosyl-O-beta-D-xylosylprotein
Subunits: x * 71000, SDS-PAGE
Molecular weight: 71000 Da (x * 71000, SDS-PAGE)
Cloning: expressed in Escherichia coli BL21(DE3)pLysS cells
Purification: lactose affinity column chromatography, UDP-agarose column chromatography, and amylose column chromatography
Names used: beta-1,4-galactosyltransferase-T7; beta4Gal-T7

Bui, C.; Talhaoui, I.; Chabel, M.; Mulliert, G.; Coughtrie, M.W.; Ouzzine, M.; Fournel-Gigleux, S. Molecular characterization of beta1,4-galactosyltransferase 7 genetic mutations linked to the progeroid form of Ehlers-Danlos syndrome (EDS) (2010), FEBS Lett., 584, 3962-3968.
Organisms: Homo sapiens
Substrates and products: UDP-galactose + 4-methylumbelliferyl O-beta-D-xylopyranoside -> UDP + 4-methylumbelliferyl 4-O-beta-D-galactopyranoyl-beta-D-xylopyranoside
KM: 0.45 mM for UDP-galactose (wild type enzyme, in 100 mM sodium cacodylate buffer (pH 7.4) containing 10 mM MnCl2, at 37°C); 0.6 mM for 4-methylumbelliferyl O-beta-D-xylopyranoside (wild type enzyme, in 100 mM sodium cacodylate buffer (pH 7.4) containing 10 mM MnCl2, at 37°C)
kcat: 1.14 s-1 for UDP-galactose (wild type enzyme, in 100 mM sodium cacodylate buffer (pH 7.4) containing 10 mM MnCl2, at 37°C)
Variants: A186D (the mutant exhibits 9times reduced activity compared to the wild type enzyme); L206P (loss of activity upon L206P substitution due to altered protein folding is the primary cause for the glycosaminoglycan synthesis defect in patients with the progeroid form of Ehlers-Danlos syndrome carrying the compound); R270C (the substitution strongly reduces enzyme affinity towards xyloside acceptor to about 60% compared to the wild type enzyme, thus affecting glycosaminoglycan chains formation)
Cloning: expressed in Escherichia coli BL21(DE3) cells
Purification: glutathione Sepharose column chromatography
Names used: beta1,4-galactosyltransferase 7; beta4GalT7

Garcia-Garcia, J.F.; Corrales, G.; Casas, J.; Fernandez-Mayoralas, A.; Garcia-Junceda, E. Synthesis and evaluation of xylopyranoside derivatives as decoy acceptors of human beta-1,4-galactosyltransferase 7 (2011), Mol. Biosyst., 7, 1312-1321.
Organisms: Homo sapiens
Substrates and products: UDP-galactose + 2-(6-hydroxynaphthyl) beta-D-xylopyranoside -> ?; UDP-galactose + 3-acetamido-propyl beta-D-xylopyranoside -> ?; UDP-galactose + 3-benzamido-propyl beta-D-xylopyranoside -> ?; UDP-galactose + 3-hexanamido-propyl beta-D-xylopyranoside -> ?; UDP-galactose + 4-nitrophenyl O-beta-D-xylopyranoside -> UDP + 4-nitrophenyl 4-O-beta-D-galactopyranosyl-beta-D-xylopyranoside; UDP-galactose + N-[O-(beta-D-xylopyranosyl)-3-hydroxypropyl]phthalamate -> ?; UDP-galactose + N-[O-(beta-D-xylopyranosyl)-3-hydroxypropyl]succinamate -> ?; UDP-galactose + O-gamma-2,3,4-tri-O-acetyl-(beta-D-xylopyranosyl)-N-Cbz-L-serine methyl ester -> ?; UDP-galactose + O-gamma-beta-D-xylopyranosyl-N-Cbz-L-serine methyl ester -> ?
Inhibitors (-): 2-(6-hydroxynaphthyl) beta-D-xylopyranoside; 3-acetamido-propyl beta-D-xylopyranoside; 3-benzamido-propyl beta-D-xylopyranoside; 3-hexanamido-propyl beta-D-xylopyranoside; N-[O-(beta-D-xylopyranosyl)-3-hydroxypropyl]phthalamate; N-[O-(beta-D-xylopyranosyl)-3-hydroxypropyl]succinamate; O-gamma-beta-D-xylopyranosyl-N-Cbz-L-serine methyl ester
Ki: 0.3 mM for 2-(6-hydroxynaphthyl) beta-D-xylopyranoside (recombinant enzyme, in sodium acetate buffer (25 mM, pH 5.0), 20 mM MnCl2, 50 mM KCl, at 25°C); 0.61 mM for N-[O-(beta-D-xylopyranosyl)-3-hydroxypropyl]phthalamate (recombinant enzyme, in sodium acetate buffer (25 mM, pH 5.0), 20 mM MnCl2, 50 mM KCl, at 25°C); 1.04 mM for 3-benzamido-propyl beta-D-xylopyranoside (recombinant enzyme, in sodium acetate buffer (25 mM, pH 5.0), 20 mM MnCl2, 50 mM KCl, at 25°C); 2.39 mM for O-gamma-beta-D-xylopyranosyl-N-Cbz-L-serine methyl ester (recombinant enzyme, in sodium acetate buffer (25 mM, pH 5.0), 20 mM MnCl2, 50 mM KCl, at 25°C); 2.46 mM for 3-hexanamido-propyl beta-D-xylopyranoside (recombinant enzyme, in sodium acetate buffer (25 mM, pH 5.0), 20 mM MnCl2, 50 mM KCl, at 25°C); 3.69 mM for 3-acetamido-propyl beta-D-xylopyranoside (recombinant enzyme, in sodium acetate buffer (25 mM, pH 5.0), 20 mM MnCl2, 50 mM KCl, at 25°C); 3.96 mM for N-[O-(beta-D-xylopyranosyl)-3-hydroxypropyl]succinamate (recombinant enzyme, in sodium acetate buffer (25 mM, pH 5.0), 20 mM MnCl2, 50 mM KCl, at 25°C)
KM: 0.4 mM for N-[O-(beta-D-xylopyranosyl)-3-hydroxypropyl]phthalamate (recombinant enzyme, in sodium acetate buffer (25 mM, pH 5.0), 20 mM MnCl2, 50 mM KCl, at 25°C); 0.53 mM for 3-benzamido-propyl beta-D-xylopyranoside (recombinant enzyme, in sodium acetate buffer (25 mM, pH 5.0), 20 mM MnCl2, 50 mM KCl, at 25°C); 0.53 mM for O-gamma-beta-D-xylopyranosyl-N-Cbz-L-serine methyl ester (recombinant enzyme, in sodium acetate buffer (25 mM, pH 5.0), 20 mM MnCl2, 50 mM KCl, at 25°C); 0.56 mM for N-[O-(beta-D-xylopyranosyl)-3-hydroxypropyl]succinamate (recombinant enzyme, in sodium acetate buffer (25 mM, pH 5.0), 20 mM MnCl2, 50 mM KCl, at 25°C); 0.58 mM for 2-(6-hydroxynaphthyl) beta-D-xylopyranoside (recombinant enzyme, in sodium acetate buffer (25 mM, pH 5.0), 20 mM MnCl2, 50 mM KCl, at 25°C); 0.75 mM for 3-acetamido-propyl beta-D-xylopyranoside (recombinant enzyme, in sodium acetate buffer (25 mM, pH 5.0), 20 mM MnCl2, 50 mM KCl, at 25°C); 0.75 mM for 3-hexanamido-propyl beta-D-xylopyranoside (recombinant enzyme, in sodium acetate buffer (25 mM, pH 5.0), 20 mM MnCl2, 50 mM KCl, at 25°C)
kcat: 30.2 s-1 for 3-acetamido-propyl beta-D-xylopyranoside (recombinant enzyme, in sodium acetate buffer (25 mM, pH 5.0), 20 mM MnCl2, 50 mM KCl, at 25°C); 41 s-1 for 3-hexanamido-propyl beta-D-xylopyranoside (recombinant enzyme, in sodium acetate buffer (25 mM, pH 5.0), 20 mM MnCl2, 50 mM KCl, at 25°C); 47.2 s-1 for 3-benzamido-propyl beta-D-xylopyranoside (recombinant enzyme, in sodium acetate buffer (25 mM, pH 5.0), 20 mM MnCl2, 50 mM KCl, at 25°C); 64.3 s-1 for N-[O-(beta-D-xylopyranosyl)-3-hydroxypropyl]succinamate (recombinant enzyme, in sodium acetate buffer (25 mM, pH 5.0), 20 mM MnCl2, 50 mM KCl, at 25°C); 78.7 s-1 for N-[O-(beta-D-xylopyranosyl)-3-hydroxypropyl]phthalamate (recombinant enzyme, in sodium acetate buffer (25 mM, pH 5.0), 20 mM MnCl2, 50 mM KCl, at 25°C); 106.3 s-1 for O-gamma-beta-D-xylopyranosyl-N-Cbz-L-serine methyl ester (recombinant enzyme, in sodium acetate buffer (25 mM, pH 5.0), 20 mM MnCl2, 50 mM KCl, at 25°C); 152 s-1 for 2-(6-hydroxynaphthyl) beta-D-xylopyranoside (recombinant enzyme, in sodium acetate buffer (25 mM, pH 5.0), 20 mM MnCl2, 50 mM KCl, at 25°C)
kcat/KM: 52.1 mM-1 s-1 for 2-(6-hydroxynaphthyl) beta-D-xylopyranoside (recombinant enzyme, in sodium acetate buffer (25 mM, pH 5.0), 20 mM MnCl2, 50 mM KCl, at 25°C); 54.7 mM-1 s-1 for 3-acetamido-propyl beta-D-xylopyranoside (recombinant enzyme, in sodium acetate buffer (25 mM, pH 5.0), 20 mM MnCl2, 50 mM KCl, at 25°C); 84.3 mM-1 s-1 for N-[O-(beta-D-xylopyranosyl)-3-hydroxypropyl]succinamate (recombinant enzyme, in sodium acetate buffer (25 mM, pH 5.0), 20 mM MnCl2, 50 mM KCl, at 25°C); 85.7 mM-1 s-1 for 3-hexanamido-propyl beta-D-xylopyranoside (recombinant enzyme, in sodium acetate buffer (25 mM, pH 5.0), 20 mM MnCl2, 50 mM KCl, at 25°C); 148.5 mM-1 s-1 for 3-benzamido-propyl beta-D-xylopyranoside (recombinant enzyme, in sodium acetate buffer (25 mM, pH 5.0), 20 mM MnCl2, 50 mM KCl, at 25°C); 265.7 mM-1 s-1 for N-[O-(beta-D-xylopyranosyl)-3-hydroxypropyl]phthalamate (recombinant enzyme, in sodium acetate buffer (25 mM, pH 5.0), 20 mM MnCl2, 50 mM KCl, at 25°C); 286.8 mM-1 s-1 for O-gamma-beta-D-xylopyranosyl-N-Cbz-L-serine methyl ester (recombinant enzyme, in sodium acetate buffer (25 mM, pH 5.0), 20 mM MnCl2, 50 mM KCl, at 25°C)
Localisation: membrane
Post-translational modification: glycoprotein (the human enzyme presents only one potential glycosylation site at Asn154)
Cloning: truncated enzyme form is expressed in Escherichia coli BL21(DE3) cells
Purification: nickel-iminodiacetic acid column chromatography
Names used: beta-1,4-galactosyltransferase; beta-1,4-GalT 7; UDP-galactose:O-beta-D-xylosylprotein 4-beta-D-galactosyltransferase; xylosylprotein 4-beta-galactosyltransferase